2,4-dichloroaniline
Acanthopagrus schlegelii, Comparative Toxicogenomics Database, MeSH C054619

2,4-dichloroaniline results in increased expression of mRNA:
- HSC70, HSP70 (PMID 16780970)
